EC 3.1.6.4: N-acetylgalactosamine-6-sulfatase

Reaction catalysed:
- Hydrolysis of the 6-sulfate groups of the N-acetyl-D-galactosamine 6-sulfate units of chondroitin sulfate and of the D-galactose 6-sulfate units of keratan sulfate
Other names: chondroitinase; chondroitinsulfatase; galactose-6-sulfate sulfatase
Class: Hydrolases (EC 3.-.-.-) > Acting on ester bonds (EC 3.1.-.-) > Sulfuric ester hydrolases (EC 3.1.6.-)
Cofactors recorded on its proteins: Ca(2+) (5)

Swiss-Prot proteins (5 in 5 organisms):
- Canis lupus familiaris (Dog) (Canis familiaris): GALNS (Q32KH5)
- Homo sapiens (Human): GALNS (P34059)
- Mus musculus (Mouse): Galns (Q571E4)
- Rattus norvegicus (Rat): Galns (Q32KJ6)
- Sus scrofa (Pig): GALNS (Q8WNQ7)
